An enzyme class
Reactions measured:
- ATP + N-Acetyl-L-glutamate <-> ADP + N-Acetyl-L-glutamyl 5-phosphate

EC 2.7.2.8, acetylglutamate kinase (SABIO-RK enzyme)
Other names: ATP:N-acetyl-L-glutamate 5-phosphotransferase; N-acetylglutamate 5-phosphotransferase; acetylglutamate phosphokinase; N-acetylglutamate phosphokinase; N-acetylglutamate kinase; N-acetylglutamic 5-phosphotransferase
Class: Transferases > Transferring phosphorous-containing groups > Phosphotransferases with a carboxyl group as acceptor